Proposed mechanisms of NLRP3 inflammasome activation and regulation in HBV infection
Dual role of pyroptosis in liver diseases: mechanisms, implications, and therapeutic perspectives. Siyuan Yang, et al. Front Cell Dev Biol. 2025;13(NA). PMC11798966, F1

Proposed mechanisms of NLRP3 inflammasome activation and regulation in HBV infection. HBcAg and HBx activate NLRP3 via NF-κB phosphorylation and mtROS pathways, respectively. HBeAg inhibits NLRP3 inflammasome activation via NF-κB signaling pathway and ROS suppression

Possible Homo sapiens genes, matched automatically to the figure's text: TLR4, NLRP3, GSDMD
